RHEA:24356: lysolecithin acylmutase

Enzyme classification: EC 5.4.1.1, lysolecithin acylmutase
Equation: a 1-acyl-sn-glycero-3-phosphocholine = a 2-acyl-sn-glycero-3-phosphocholine
Left side:
- a 1-acyl-sn-glycero-3-phosphocholine [1-O-acyl-sn-glycero-3-phosphocholine]: CHEBI:58168; formula C9H19NO7PR, charge 0; SMILES [1*]C(=O)OC[C@@H](O)COP(=O)([O-])OCC[N+](C)(C)C
Right side:
- a 2-acyl-sn-glycero-3-phosphocholine [2-acyl-sn-glycero-3-phosphocholine]: CHEBI:57875; formula C9H19NO7PR, charge 0; SMILES [1*]C(=O)O[C@H](CO)COP(=O)([O-])OCC[N+](C)(C)C
Reaction SMILES (left to right): [1*]C(=O)OC[C@@H](O)COP(=O)([O-])OCC[N+](C)(C)C>>[1*]C(=O)O[C@H](CO)COP(=O)([O-])OCC[N+](C)(C)C
Status: approved, chemically balanced.
Gene Ontology function: GO:0050070 lysolecithin acylmutase activity
Cross-references: MetaCyc LYSOLECITHIN-ACYLMUTASE-RXN; KEGG R03334

Literature: PMID:13438864
